iAF1260b: Transport, Inner Membrane (part 2 of 2)
Organism: Escherichia coli str. K-12 substr. MG1655
312 reactions and 232 genes.
The model file names no subsystems; reactions are grouped by the subsystem or pathway that their identifiers have in BiGG, VMH, KEGG or MetaCyc, so a group may be only a fragment of its pathway.

165. L-homoserineserine efflux via proton symport
   H+ [periplasm] + L-Homoserine [cytosol] => H+ [cytosol] + L-Homoserine [periplasm]
   Genes: rhtB [b3824] or rhtA [b0813]

166. 3-(3-hydroxyphenyl)propionate transport via proton symport, reversible (periplasm)
   3-(3-hydroxy-phenyl)propionate [periplasm] + H+ [periplasm] <=> 3-(3-hydroxy-phenyl)propionate [cytosol] + H+ [cytosol]
   Genes: mhpT [b0353]

167. Hexanoate transport via proton symport, reversible (periplasm)
   H+ [periplasm] + Hexanoate (n-C6:0) [periplasm] <=> H+ [cytosol] + Hexanoate (n-C6:0) [cytosol]
   Genes: atoE [b2223]

168. Isethionate transport via ABC system (periplasm)
   ATP [cytosol] + H2O [cytosol] + Isethionic acid [periplasm] => ADP [cytosol] + H+ [cytosol] + Isethionic acid [cytosol] + Phosphate [cytosol]
   Genes: (tauA [b0365] and tauC [b0367] and tauB [b0366]) or (ssuC [b0934] and ssuB [b0933] and ssuA [b0936])

169. KDO(2)-lipid IV A transport via ABC system (periplasm)
   ATP [cytosol] + H2O [cytosol] + KDO(2)-lipid IV(A) [cytosol] => ADP [cytosol] + H+ [cytosol] + KDO(2)-lipid IV(A) [periplasm] + Phosphate [cytosol]
   Genes: msbA [b0914]

170. Hypoxanthine transport (periplasm)
   Hypoxanthine [periplasm] <=> Hypoxanthine [cytosol]

171. L-idonate transport via proton symport, reversible (periplasm), EC 3.6.3
   H+ [periplasm] + L-Idonate [periplasm] <=> H+ [cytosol] + L-Idonate [cytosol]
   Genes: idnT [b4265]

172. L-isoleucine transport via ABC system (periplasm)
   ATP [cytosol] + H2O [cytosol] + L-Isoleucine [periplasm] => ADP [cytosol] + H+ [cytosol] + L-Isoleucine [cytosol] + Phosphate [cytosol]
   Genes: livM [b3456] and livH [b3457] and livF [b3454] and livJ [b3460] and livG [b3455]

173. L-isoleucine reversible transport via proton symport (periplasm)
   H+ [periplasm] + L-Isoleucine [periplasm] <=> H+ [cytosol] + L-Isoleucine [cytosol]
   Genes: brnQ [b0401]

174. Na+/myo-inositol symporter (periplasm)
   Myo-Inositol [periplasm] + Sodium [periplasm] => Myo-Inositol [cytosol] + Sodium [cytosol]
   Genes: yidK [b3679]

175. L-leucine transport via ABC system (periplasm)
   ATP [cytosol] + H2O [cytosol] + L-Leucine [periplasm] => ADP [cytosol] + H+ [cytosol] + L-Leucine [cytosol] + Phosphate [cytosol]
   Genes: (livF [b3454] and livH [b3457] and livM [b3456] and livK [b3458] and livG [b3455]) or (livG [b3455] and livJ [b3460] and livF [b3454] and livM [b3456] and livH [b3457])

176. L-leucine reversible transport via proton symport (periplasm)
   H+ [periplasm] + L-Leucine [periplasm] <=> H+ [cytosol] + L-Leucine [cytosol]
   Genes: brnQ [b0401]

177. Inosine transport in via proton symport (periplasm)
   H+ [periplasm] + Inosine [periplasm] => H+ [cytosol] + Inosine [cytosol]
   Genes: nupG [b2964]

178. Inosine transport in via proton symport (periplasm)
   H+ [periplasm] + Inosine [periplasm] <=> H+ [cytosol] + Inosine [cytosol]
   Genes: xapB [b2406]

179. D-methionine transport via ABC system (periplasm)
   ATP [cytosol] + H2O [cytosol] + D-Methionine [periplasm] => ADP [cytosol] + H+ [cytosol] + D-Methionine [cytosol] + Phosphate [cytosol]
   Genes: metQ [b0197] and metN [b0199] and metI [b0198]

180. L-methionine S-oxide transport via ABC system (periplasm)
   ATP [cytosol] + H2O [cytosol] + L-Methionine Sulfoxide [periplasm] => ADP [cytosol] + H+ [cytosol] + L-Methionine Sulfoxide [cytosol] + Phosphate [cytosol]

181. Mannitol transport via PEP:Pyr PTS (periplasm)
   D-Mannitol [periplasm] + Phosphoenolpyruvate [cytosol] => D-Mannitol 1-phosphate [cytosol] + Pyruvate [cytosol]
   Genes: mtlA [b3599] and ptsH [b2415] and ptsI [b2416]

182. L-methionine R-oxide transport via ABC system (periplasm)
   ATP [cytosol] + H2O [cytosol] + L-methionine-R-sulfoxide [periplasm] => ADP [cytosol] + H+ [cytosol] + L-methionine-R-sulfoxide [cytosol] + Phosphate [cytosol]

183. Manganese (Mn+2) transport in via proton symport (periplasm)
   H+ [periplasm] + Manganese [periplasm] => H+ [cytosol] + Manganese [cytosol]
   Genes: mntH [b2392]

184. L-methionine transport via ABC system (periplasm)
   ATP [cytosol] + H2O [cytosol] + L-Methionine [periplasm] => ADP [cytosol] + H+ [cytosol] + L-Methionine [cytosol] + Phosphate [cytosol]
   Genes: metN [b0199] and metQ [b0197] and metI [b0198]

185. Methanesulfonate transport via ABC system (periplasm)
   ATP [cytosol] + H2O [cytosol] + Methanesulfonate [periplasm] => ADP [cytosol] + H+ [cytosol] + Methanesulfonate [cytosol] + Phosphate [cytosol]
   Genes: ssuC [b0934] and ssuB [b0933] and ssuA [b0936]

186. Nicotinic acid uptake (periplasm)
   Nicotinate [periplasm] => Nicotinate [cytosol]

187. S-methylmethionine permease (periplasm)
   H+ [periplasm] + S-Methyl-L-methionine [periplasm] => H+ [cytosol] + S-Methyl-L-methionine [cytosol]
   Genes: mmuP [b0260]

188. NMN permease (periplasm)
   NMN [periplasm] => NMN [cytosol]
   Genes: pnuC [b0751]

189. NMN transport via NMN glycohydrolase (periplasm), EC 3.2.2.14
   H2O [cytosol] + NMN [periplasm] => H+ [cytosol] + Nicotinamide [cytosol] + Alpha-D-Ribose 5-phosphate [cytosol]

190. Orotate transport via proton symport (2 H) (periplasm)
   2 H+ [periplasm] + Orotate [periplasm] => 2 H+ [cytosol] + Orotate [cytosol]
   Genes: dctA [b3528]

191. L-Lyxose transport via proton symport (periplasm)
   H+ [periplasm] + L-Lyxose [periplasm] => H+ [cytosol] + L-Lyxose [cytosol]
   Genes: rhaT [b3907]

192. Phosphatidate transport via ABC system (n-C12:0, periplasm)
   ATP [cytosol] + H2O [cytosol] + 1,2-didodecanoyl-sn-glycerol 3-phosphate [cytosol] => ADP [cytosol] + H+ [cytosol] + 1,2-didodecanoyl-sn-glycerol 3-phosphate [periplasm] + Phosphate [cytosol]
   Genes: msbA [b0914]

193. Phosphatidate transport via ABC system (n-C14:0, periplasm)
   ATP [cytosol] + H2O [cytosol] + 1,2-ditetradecanoyl-sn-glycerol 3-phosphate [cytosol] => ADP [cytosol] + H+ [cytosol] + 1,2-ditetradecanoyl-sn-glycerol 3-phosphate [periplasm] + Phosphate [cytosol]
   Genes: msbA [b0914]

194. Phosphatidate transport via ABC system (n-C14:1, periplasm)
   ATP [cytosol] + H2O [cytosol] + 1,2-ditetradec-7-enoyl-sn-glycerol 3-phosphate [cytosol] => ADP [cytosol] + H+ [cytosol] + 1,2-ditetradec-7-enoyl-sn-glycerol 3-phosphate [periplasm] + Phosphate [cytosol]
   Genes: msbA [b0914]

195. Phosphatidate transport via ABC system (n-C16:0, periplasm)
   ATP [cytosol] + H2O [cytosol] + 1,2-dihexadecanoyl-sn-glycerol 3-phosphate [cytosol] => ADP [cytosol] + H+ [cytosol] + 1,2-dihexadecanoyl-sn-glycerol 3-phosphate [periplasm] + Phosphate [cytosol]
   Genes: msbA [b0914]

196. Phosphatidate transport via ABC system (n-C16:1, periplasm)
   ATP [cytosol] + H2O [cytosol] + 1,2-dihexadec-9-enoyl-sn-glycerol 3-phosphate [cytosol] => ADP [cytosol] + H+ [cytosol] + 1,2-dihexadec-9-enoyl-sn-glycerol 3-phosphate [periplasm] + Phosphate [cytosol]
   Genes: msbA [b0914]

197. Phosphatidate transport via ABC system (n-C18:0, periplasm)
   ATP [cytosol] + H2O [cytosol] + 1,2-dioctadecanoyl-sn-glycerol 3-phosphate [cytosol] => ADP [cytosol] + H+ [cytosol] + 1,2-dioctadecanoyl-sn-glycerol 3-phosphate [periplasm] + Phosphate [cytosol]
   Genes: msbA [b0914]

198. Phosphatidate transport via ABC system (n-C18:1, periplasm)
   ATP [cytosol] + H2O [cytosol] + 1,2-dioctadec-11-enoyl-sn-glycerol 3-phosphate [cytosol] => ADP [cytosol] + H+ [cytosol] + 1,2-dioctadec-11-enoyl-sn-glycerol 3-phosphate [periplasm] + Phosphate [cytosol]
   Genes: msbA [b0914]

199. Phenylacetaldehyde reversible transport via proton symport (periplasm)
   H+ [periplasm] + Phenylacetaldehyde [periplasm] <=> H+ [cytosol] + Phenylacetaldehyde [cytosol]

200. L-lactate reversible transport via proton symport (periplasm)
   H+ [periplasm] + L-Lactate [periplasm] <=> H+ [cytosol] + L-Lactate [cytosol]
   Genes: lldP [b3603] or glcA [b2975]

201. Phosphatidylglycerol transport via ABC system (n-C12:0, periplasm)
   ATP [cytosol] + H2O [cytosol] + Phosphatidylglycerol (didodecanoyl, n-C12:0) [cytosol] => ADP [cytosol] + H+ [cytosol] + Phosphatidylglycerol (didodecanoyl, n-C12:0) [periplasm] + Phosphate [cytosol]
   Genes: msbA [b0914]

202. Phosphatidylglycerol transport via ABC system (n-C14:0, periplasm)
   ATP [cytosol] + H2O [cytosol] + Phosphatidylglycerol (ditetradecanoyl, n-C14:0) [cytosol] => ADP [cytosol] + H+ [cytosol] + Phosphatidylglycerol (ditetradecanoyl, n-C14:0) [periplasm] + Phosphate [cytosol]
   Genes: msbA [b0914]

203. Phosphatidylglycerol transport via ABC system (n-C14:1, periplasm)
   ATP [cytosol] + H2O [cytosol] + Phosphatidylglycerol (ditetradec-7-enoyl, n-C14:1) [cytosol] => ADP [cytosol] + H+ [cytosol] + Phosphatidylglycerol (ditetradec-7-enoyl, n-C14:1) [periplasm] + Phosphate [cytosol]
   Genes: msbA [b0914]

204. Phosphatidylglycerol transport via ABC system (n-C16:0, periplasm)
   ATP [cytosol] + H2O [cytosol] + Phosphatidylglycerol (dihexadecanoyl, n-C16:0) [cytosol] => ADP [cytosol] + H+ [cytosol] + Phosphatidylglycerol (dihexadecanoyl, n-C16:0) [periplasm] + Phosphate [cytosol]
   Genes: msbA [b0914]

205. Phosphatidylglycerol transport via ABC system (n-C16:1, periplasm)
   ATP [cytosol] + H2O [cytosol] + Phosphatidylglycerol (dihexadec-9-enoyl, n-C16:1) [cytosol] => ADP [cytosol] + H+ [cytosol] + Phosphatidylglycerol (dihexadec-9-enoyl, n-C16:1) [periplasm] + Phosphate [cytosol]
   Genes: msbA [b0914]

206. Phosphatidylglycerol transport via ABC system (n-C18:0, periplasm)
   ATP [cytosol] + H2O [cytosol] + Phosphatidylglycerol (dioctadecanoyl, n-C18:0) [cytosol] => ADP [cytosol] + H+ [cytosol] + Phosphatidylglycerol (dioctadecanoyl, n-C18:0) [periplasm] + Phosphate [cytosol]
   Genes: msbA [b0914]

207. D-Malate transport via proton symport (2 H) (periplasm)
   2 H+ [periplasm] + D-Malate [periplasm] => 2 H+ [cytosol] + D-Malate [cytosol]
   Genes: dctA [b3528]

208. Phosphatidylglycerol transport via ABC system (n-C18:1, periplasm)
   ATP [cytosol] + H2O [cytosol] + Phosphatidylglycerol (dioctadec-11-enoyl, n-C18:1) [cytosol] => ADP [cytosol] + H+ [cytosol] + Phosphatidylglycerol (dioctadec-11-enoyl, n-C18:1) [periplasm] + Phosphate [cytosol]
   Genes: msbA [b0914]

209. Phosphatidylethanolamine transport via ABC system (n-C12:0, periplasm)
   ATP [cytosol] + H2O [cytosol] + Phosphatidylethanolamine (didodecanoyl, n-C12:0) [cytosol] => ADP [cytosol] + H+ [cytosol] + Phosphatidylethanolamine (didodecanoyl, n-C12:0) [periplasm] + Phosphate [cytosol]
   Genes: msbA [b0914]

210. Phosphatidylethanolamine transport via ABC system (n-C14:0, periplasm)
   ATP [cytosol] + H2O [cytosol] + Phosphatidylethanolamine (ditetradecanoyl, n-C14:0) [cytosol] => ADP [cytosol] + H+ [cytosol] + Phosphatidylethanolamine (ditetradecanoyl, n-C14:0) [periplasm] + Phosphate [cytosol]
   Genes: msbA [b0914]

211. Phosphatidylethanolamine transport via ABC system (n-C14:1, periplasm)
   ATP [cytosol] + H2O [cytosol] + Phosphatidylethanolamine (ditetradec-7-enoyl, n-C14:1) [cytosol] => ADP [cytosol] + H+ [cytosol] + Phosphatidylethanolamine (ditetradec-7-enoyl, n-C14:1) [periplasm] + Phosphate [cytosol]
   Genes: msbA [b0914]

212. Phosphatidylethanolamine transport via ABC system (n-C16:0, periplasm)
   ATP [cytosol] + H2O [cytosol] + Phosphatidylethanolamine (dihexadecanoyl, n-C16:0) [cytosol] => ADP [cytosol] + H+ [cytosol] + Phosphatidylethanolamine (dihexadecanoyl, n-C16:0) [periplasm] + Phosphate [cytosol]
   Genes: msbA [b0914]

213. Phosphatidylethanolamine transport via ABC system (n-C16:1, periplasm)
   ATP [cytosol] + H2O [cytosol] + Phosphatidylethanolamine (dihexadec-9enoyl, n-C16:1) [cytosol] => ADP [cytosol] + H+ [cytosol] + Phosphatidylethanolamine (dihexadec-9enoyl, n-C16:1) [periplasm] + Phosphate [cytosol]
   Genes: msbA [b0914]

214. Phosphatidylethanolamine transport via ABC system (n-C18:0, periplasm)
   ATP [cytosol] + H2O [cytosol] + Phosphatidylethanolamine (dioctadecanoyl, n-C18:0) [cytosol] => ADP [cytosol] + H+ [cytosol] + Phosphatidylethanolamine (dioctadecanoyl, n-C18:0) [periplasm] + Phosphate [cytosol]
   Genes: msbA [b0914]

215. Phosphatidylethanolamine transport via ABC system (n-C18:1, periplasm)
   ATP [cytosol] + H2O [cytosol] + Phosphatidylethanolamine (dioctadec-11-enoyl, n-C18:1) [cytosol] => ADP [cytosol] + H+ [cytosol] + Phosphatidylethanolamine (dioctadec-11-enoyl, n-C18:1) [periplasm] + Phosphate [cytosol]
   Genes: msbA [b0914]

216. Phosphatidylglycerophosphate transport via ABC system (n-C12:0, periplasm)
   ATP [cytosol] + H2O [cytosol] + Phosphatidylglycerophosphate (didodecanoyl, n-C12:0) [cytosol] => ADP [cytosol] + H+ [cytosol] + Phosphatidylglycerophosphate (didodecanoyl, n-C12:0) [periplasm] + Phosphate [cytosol]
   Genes: msbA [b0914]

217. Phosphatidylglycerophosphate transport via ABC system (n-C14:0, periplasm)
   ATP [cytosol] + H2O [cytosol] + Phosphatidylglycerophosphate (ditetradecanoyl, n-C14:0) [cytosol] => ADP [cytosol] + H+ [cytosol] + Phosphatidylglycerophosphate (ditetradecanoyl, n-C14:0) [periplasm] + Phosphate [cytosol]
   Genes: msbA [b0914]

218. Phosphatidylglycerophosphate transport via ABC system (n-C14:1, periplasm)
   ATP [cytosol] + H2O [cytosol] + Phosphatidylglycerophosphate (ditetradec-7-enoyl, n-C14:1) [cytosol] => ADP [cytosol] + H+ [cytosol] + Phosphatidylglycerophosphate (ditetradec-7-enoyl, n-C14:1) [periplasm] + Phosphate [cytosol]
   Genes: msbA [b0914]

219. Phosphatidylglycerophosphate transport via ABC system (n-C16:0, periplasm)
   ATP [cytosol] + H2O [cytosol] + Phosphatidylglycerophosphate (dihexadecanoyl, n-C16:0) [cytosol] => ADP [cytosol] + H+ [cytosol] + Phosphatidylglycerophosphate (dihexadecanoyl, n-C16:0) [periplasm] + Phosphate [cytosol]
   Genes: msbA [b0914]

220. Maltohexaose transport via ABC system (periplasm)
   ATP [cytosol] + H2O [cytosol] + Maltohexaose [periplasm] => ADP [cytosol] + H+ [cytosol] + Maltohexaose [cytosol] + Phosphate [cytosol]
   Genes: malG [b4032] and malE [b4034] and malF [b4033] and malK [b4035]

221. Phosphatidylglycerophosphate transport via ABC system (n-C16:1, periplasm)
   ATP [cytosol] + H2O [cytosol] + Phosphatidylglycerophosphate (dihexadec-9-enoyl, n-C16:1) [cytosol] => ADP [cytosol] + H+ [cytosol] + Phosphatidylglycerophosphate (dihexadec-9-enoyl, n-C16:1) [periplasm] + Phosphate [cytosol]
   Genes: msbA [b0914]

222. Phosphatidylglycerophosphate transport via ABC system (n-C18:0, periplasm)
   ATP [cytosol] + H2O [cytosol] + Phosphatidylglycerophosphate (dioctadecanoyl, n-C18:0) [cytosol] => ADP [cytosol] + H+ [cytosol] + Phosphatidylglycerophosphate (dioctadecanoyl, n-C18:0) [periplasm] + Phosphate [cytosol]
   Genes: msbA [b0914]

223. Phosphatidylglycerophosphate transport via ABC system (n-C18:1, periplasm)
   ATP [cytosol] + H2O [cytosol] + Phosphatidylglycerophosphate (dioctadec-11-enoyl, n-C18:1) [cytosol] => ADP [cytosol] + H+ [cytosol] + Phosphatidylglycerophosphate (dioctadec-11-enoyl, n-C18:1) [periplasm] + Phosphate [cytosol]
   Genes: msbA [b0914]

224. Maltopentaose transport via ABC system (periplasm)
   ATP [cytosol] + H2O [cytosol] + Maltopentaose [periplasm] => ADP [cytosol] + H+ [cytosol] + Maltopentaose [cytosol] + Phosphate [cytosol]
   Genes: malF [b4033] and malK [b4035] and malG [b4032] and malE [b4034]

225. Maltotriose transport via ABC system (periplasm), EC 3.6.3
   ATP [cytosol] + H2O [cytosol] + Maltotriose [periplasm] => ADP [cytosol] + H+ [cytosol] + Maltotriose [cytosol] + Phosphate [cytosol]
   Genes: malE [b4034] and malG [b4032] and malK [b4035] and malF [b4033]

226. Maltotetraose transport via ABC system (periplasm), EC 3.6.3
   ATP [cytosol] + H2O [cytosol] + Maltotetraose [periplasm] => ADP [cytosol] + H+ [cytosol] + Maltotetraose [cytosol] + Phosphate [cytosol]
   Genes: malK [b4035] and malF [b4033] and malE [b4034] and malG [b4032]

227. Protoheme transport via ABC system (periplasm), EC 3.6.3.41
   ATP [cytosol] + H2O [cytosol] + Protoheme [cytosol] => ADP [cytosol] + H+ [cytosol] + Protoheme [periplasm] + Phosphate [cytosol]
   Genes: ccmB [b2200] and ccmA [b2201] and ccmC [b2199]

228. Maltose transport via ABC system (periplasm), EC 3.6.3.19
   ATP [cytosol] + H2O [cytosol] + Maltose [periplasm] => ADP [cytosol] + H+ [cytosol] + Maltose [cytosol] + Phosphate [cytosol]
   Genes: malK [b4035] and malF [b4033] and malE [b4034] and malG [b4032]

229. L-phenylalanine reversible transport via proton symport (periplasm)
   H+ [periplasm] + L-Phenylalanine [periplasm] <=> H+ [cytosol] + L-Phenylalanine [cytosol]
   Genes: pheP [b0576] or aroP [b0112]

230. Pantothenate sodium symporter (periplasm)
   Sodium [periplasm] + (R)-Pantothenate [periplasm] => Sodium [cytosol] + (R)-Pantothenate [cytosol]
   Genes: panF [b3258]

231. Maltose transport via PEP:Pyr PTS (periplasm)
   Maltose [periplasm] + Phosphoenolpyruvate [cytosol] => Maltose 6'-phosphate [cytosol] + Pyruvate [cytosol]
   Genes: ptsI [b2416] and ptsH [b2415] and crr [b2417] and malX [b1621]

232. Propanal transport via channel (periplasm)
   Propanal [cytosol] <=> Propanal [periplasm]

233. Na+/Propionate symporter (periplasm)
   Sodium [periplasm] + Propionate (n-C3:0) [periplasm] => Sodium [cytosol] + Propionate (n-C3:0) [cytosol]
   Genes: putP [b1015]

234. 3-phenylpropionate transport via proton symport, reversible (periplasm)
   H+ [periplasm] + Phenylpropanoate [periplasm] <=> H+ [cytosol] + Phenylpropanoate [cytosol]
   Genes: hcaT [b2536]

235. Mannose-6-phosphate transport via phosphate antiport (periplasm)
   D-Mannose 6-phosphate [periplasm] + 2 Phosphate [cytosol] => D-Mannose 6-phosphate [cytosol] + 2 Phosphate [periplasm]
   Genes: uhpT [b3666]

236. 2-O-alpha-mannosyl-D-glycerate transport via PEP:Pyr PTS (periplasm)
   2(alpha-D-Mannosyl)-D-glycerate [periplasm] + Phosphoenolpyruvate [cytosol] => 2(alpha-D-Mannosyl-6-phosphate)-D-glycerate [cytosol] + Pyruvate [cytosol]
   Genes: ptsI [b2416] and ptsH [b2415] and mngA [b0731]

237. L-Prolinylglycine (Pro-Gly) transport via ABC system (periplasm)
   ATP [cytosol] + H2O [cytosol] + L-Prolinylglycine [periplasm] => ADP [cytosol] + H+ [cytosol] + Phosphate [cytosol] + L-Prolinylglycine [cytosol]
   Genes: dppD [b3541] and dppC [b3542] and dppA [b3544] and dppB [b3543] and dppF [b3540]

238. L-proline transport via ABC system (periplasm)
   ATP [cytosol] + H2O [cytosol] + L-Proline [periplasm] => ADP [cytosol] + H+ [cytosol] + Phosphate [cytosol] + L-Proline [cytosol]
   Genes: proW [b2678] and proX [b2679] and proV [b2677]

239. L-proline reversible transport via proton symport (periplasm)
   H+ [periplasm] + L-Proline [periplasm] <=> H+ [cytosol] + L-Proline [cytosol]
   Genes: proP [b4111]

240. Na+/Proline-L symporter (periplasm)
   Sodium [periplasm] + L-Proline [periplasm] => Sodium [cytosol] + L-Proline [cytosol]
   Genes: putP [b1015]

241. Psicoselysine transport via proton symport (periplasm)
   H+ [periplasm] + Psicoselysine [periplasm] => H+ [cytosol] + Psicoselysine [cytosol]
   Genes: frlA [b3370]

242. Putrescine transport via ABC system (periplasm), EC 3.6.3.31
   ATP [cytosol] + H2O [cytosol] + Putrescine [periplasm] => ADP [cytosol] + H+ [cytosol] + Phosphate [cytosol] + Putrescine [cytosol]
   Genes: (potA [b1126] and potB [b1125] and potD [b1123] and potC [b1124]) or (ydcT [b1441] and ydcU [b1442] and ydcV [b1443] and ydcS [b1440]) or (potH [b0856] and potG [b0855] and potI [b0857] and potF [b0854])

243. Putrescine/ornithine antiporter (periplasm)
   Ornithine [cytosol] + Putrescine [periplasm] <=> Ornithine [periplasm] + Putrescine [cytosol]
   Genes: potE [b0692]

244. Arginine/ornithine antiporter (periplasm)
   L-Arginine [periplasm] + Ornithine [cytosol] <=> L-Arginine [cytosol] + Ornithine [periplasm]
   Genes: ydgI [b1605]

245. Arginine/agmatine antiport (periplasm)
   Agmatine [cytosol] + L-Arginine [periplasm] <=> Agmatine [periplasm] + L-Arginine [cytosol]
   Genes: adiC [b4115]

246. L-arginine transport out via proton antiport (cytoplasm to periplasm)
   L-Arginine [cytosol] + H+ [periplasm] => L-Arginine [periplasm] + H+ [cytosol]
   Genes: argO [b2923]

247. L-arginine transport via ABC system (periplasm), EC 3.6.3.21
   L-Arginine [periplasm] + ATP [cytosol] + H2O [cytosol] => ADP [cytosol] + L-Arginine [cytosol] + H+ [cytosol] + Phosphate [cytosol]
   Genes: (argT [b2310] and hisP [b2306] and hisM [b2307] and hisQ [b2308]) or (artI [b0863] and artJ [b0860] and artM [b0861] and artQ [b0862] and artP [b0864])

248. Ornithine transport via ABC system (periplasm), EC 3.6.3.21
   ATP [cytosol] + H2O [cytosol] + Ornithine [periplasm] => ADP [cytosol] + H+ [cytosol] + Ornithine [cytosol] + Phosphate [cytosol]
   Genes: hisQ [b2308] and hisM [b2307] and hisP [b2306] and argT [b2310]

249. Putrescine transport in via proton symport
   H+ [periplasm] + Putrescine [periplasm] => H+ [cytosol] + Putrescine [cytosol]
   Genes: potE [b0692] or puuP [b1296]

250. D-mannose transport via PEP:Pyr PTS (periplasm)
   D-Mannose [periplasm] + Phosphoenolpyruvate [cytosol] => D-Mannose 6-phosphate [cytosol] + Pyruvate [cytosol]
   Genes: manY [b1818] and manZ [b1819] and ptsH [b2415] and ptsI [b2416] and manX [b1817]

251. D-sorbitol transport via PEP:Pyr PTS (periplasm)
   Phosphoenolpyruvate [cytosol] + D-Sorbitol [periplasm] => Pyruvate [cytosol] + D-Sorbitol 6-phosphate [cytosol]
   Genes: srlA [b2702] and srlE [b2703] and srlB [b2704] and ptsI [b2416] and ptsH [b2415]

252. D-ribose transport via ABC system (periplasm), EC 3.6.3.17
   ATP [cytosol] + H2O [cytosol] + D-Ribose [periplasm] => ADP [cytosol] + H+ [cytosol] + Phosphate [cytosol] + D-Ribose [cytosol]
   Genes: (ytfQ [b4227] and ytfR [b4485] and ytfT [b4230] and yjfF [b4231]) or (alsC [b4086] and alsA [b4087] and alsB [b4088]) or (rbsB [b3751] and rbsA [b3749] and rbsD [b3748] and rbsC [b3750])

253. L-rhamnose transport via proton symport (periplasm)
   H+ [periplasm] + L-Rhamnose [periplasm] => H+ [cytosol] + L-Rhamnose [cytosol]
   Genes: rhaT [b3907]

254. Sucrose transport via PEP:Pyr  (periplasm)
   Phosphoenolpyruvate [cytosol] + Sucrose [periplasm] => Pyruvate [cytosol] + Sucrose 6-phosphate [cytosol]
   Genes: murP [b2429] and ptsH [b2415] and ptsI [b2416] and crr [b2417]

255. L-serine reversible transport via proton symport (periplasm)
   H+ [periplasm] + L-Serine [periplasm] <=> H+ [cytosol] + L-Serine [cytosol]
   Genes: tdcC [b3116] or sdaC [b2796]

256. L-serine via sodium symport (periplasm)
   Sodium [periplasm] + L-Serine [periplasm] => Sodium [cytosol] + L-Serine [cytosol]
   Genes: sstT [b3089]

257. Sulfoacetate transport via ABC system (periplasm)
   ATP [cytosol] + H2O [cytosol] + Sulfoacetate [periplasm] => ADP [cytosol] + H+ [cytosol] + Phosphate [cytosol] + Sulfoacetate [cytosol]
   Genes: ssuB [b0933] and ssuC [b0934] and ssuA [b0936]

258. Shikimate transport in via proton symport (periplasm)
   H+ [periplasm] + Shikimate [periplasm] => H+ [cytosol] + Shikimate [cytosol]
   Genes: shiA [b1981]

259. Trehalose transport via PEP:Pyr PTS (periplasm), EC 2.7.1.69
   Phosphoenolpyruvate [cytosol] + Trehalose [periplasm] => Pyruvate [cytosol] + Alpha,alpha'-Trehalose 6-phosphate [cytosol]
   Genes: crr [b2417] and ptsH [b2415] and ptsI [b2416] and treB [b4240]

260. Spermidine transport via ABC system (periplasm), EC 3.6.3.31
   ATP [cytosol] + H2O [cytosol] + Spermidine [periplasm] => ADP [cytosol] + H+ [cytosol] + Phosphate [cytosol] + Spermidine [cytosol]
   Genes: (potA [b1126] and potD [b1123] and potB [b1125] and potC [b1124]) or (ydcT [b1441] and ydcU [b1442] and ydcV [b1443] and ydcS [b1440])

261. L-tryptophan reversible transport via proton symport (periplasm)
   H+ [periplasm] + L-Tryptophan [periplasm] <=> H+ [cytosol] + L-Tryptophan [cytosol]
   Genes: mtr [b3161] or tnaB [b3709] or aroP [b0112]

262. L-tyrosine reversible transport via proton symport (periplasm)
   H+ [periplasm] + L-Tyrosine [periplasm] <=> H+ [cytosol] + L-Tyrosine [cytosol]
   Genes: pheP [b0576] or tyrP [b1907] or aroP [b0112]

263. Taurine transport via ABC system (periplasm), EC 3.6.3.36
   ATP [cytosol] + H2O [cytosol] + Taurine [periplasm] => ADP [cytosol] + H+ [cytosol] + Phosphate [cytosol] + Taurine [cytosol]
   Genes: tauA [b0365] and tauC [b0367] and tauB [b0366]

264. Uracil transport in via proton symport (periplasm)
   H+ [periplasm] + Uracil [periplasm] => H+ [cytosol] + Uracil [cytosol]
   Genes: uraA [b2497]

265. Uracil transport in via proton symport (periplasm)
   H+ [periplasm] + Uracil [periplasm] <=> H+ [cytosol] + Uracil [cytosol]
   Genes: rutG [b1006]

266. Urea transport via facilitate diffusion (periplasm)
   Urea [periplasm] <=> Urea [cytosol]
   Genes: glpF [b3927]

267. Uridine transport in via proton symport (periplasm)
   H+ [periplasm] + Uridine [periplasm] => H+ [cytosol] + Uridine [cytosol]
   Genes: nupG [b2964] or nupC [b2393]

268. Uridine transport in via proton symport (periplasm)
   H+ [periplasm] + Uridine [periplasm] <=> H+ [cytosol] + Uridine [cytosol]
   Genes: xapB [b2406]

269. L-valine transport via ABC system (periplasm)
   ATP [cytosol] + H2O [cytosol] + L-Valine [periplasm] => ADP [cytosol] + H+ [cytosol] + Phosphate [cytosol] + L-Valine [cytosol]
   Genes: livH [b3457] and livM [b3456] and livF [b3454] and livG [b3455] and livJ [b3460]

270. L-valine reversible transport via proton symport (periplasm)
   H+ [periplasm] + L-Valine [periplasm] <=> H+ [cytosol] + L-Valine [cytosol]
   Genes: brnQ [b0401]

271. Xanthine transport in via proton symport (periplasm)
   H+ [periplasm] + Xanthine [periplasm] => H+ [cytosol] + Xanthine [cytosol]
   Genes: xanP [b3654]

272. Xanthine reversible transport (periplasm)
   Xanthine [periplasm] <=> Xanthine [cytosol]

273. Xanthosine transport via proton symport (periplasm)
   H+ [periplasm] + Xanthosine [periplasm] <=> H+ [cytosol] + Xanthosine [cytosol]
   Genes: xapB [b2406]

274. L-xylulose transport in via proton symport (periplasm)
   H+ [periplasm] + L-Xylulose [periplasm] => H+ [cytosol] + L-Xylulose [cytosol]
   Genes: yiaM [b3577] and yiaN [b3578] and yiaO [b3579]

275. D-xylose transport via ABC system (periplasm)
   ATP [cytosol] + H2O [cytosol] + D-Xylose [periplasm] => ADP [cytosol] + H+ [cytosol] + Phosphate [cytosol] + D-Xylose [cytosol]
   Genes: xylG [b3567] and xylF [b3566] and xylH [b3568]

276. D-xylose transport in via proton symport (periplasm)
   H+ [periplasm] + D-Xylose [periplasm] => H+ [cytosol] + D-Xylose [cytosol]
   Genes: xylE [b4031]

277. Thiol:disulfide reductase (DsbC)
   Protein disulfide isomerase II (oxidized) [periplasm] + Fused thiol:disulfide interchange protein (reduced) [cytosol] => Protein disulfide isomerase II (reduced) [periplasm] + Fused thiol:disulfide interchange protein (oxidized) [cytosol]
   Genes: dsbC [b2893] and dsbD [b4136]

278. Thiol:disulfide reductase (DsbG)
   Fused thiol:disulfide interchange protein (reduced) [cytosol] + Periplasmic disulfide isomerase/thiol-disulphide oxidase (oxidized) [periplasm] => Fused thiol:disulfide interchange protein (oxidized) [cytosol] + Periplasmic disulfide isomerase/thiol-disulphide oxidase (reduced) [periplasm]
   Genes: dsbD [b4136] and dsbG [b0604]

279. Thymidine transport in via proton symport (periplasm)
   H+ [periplasm] + Thymidine [periplasm] => H+ [cytosol] + Thymidine [cytosol]
   Genes: nupG [b2964] or nupC [b2393]

280. Thymidine transport in via proton symport (periplasm)
   H+ [periplasm] + Thymidine [periplasm] <=> H+ [cytosol] + Thymidine [cytosol]
   Genes: xapB [b2406]

281. Thiamine transport via ABC system (periplasm)
   ATP [cytosol] + H2O [cytosol] + Thiamin [periplasm] => ADP [cytosol] + H+ [cytosol] + Phosphate [cytosol] + Thiamin [cytosol]
   Genes: thiP [b0067] and thiB [b0068] and thiQ [b0066]

282. Thymine transport out via proton antiport (periplasm)
   H+ [periplasm] + Thymine [cytosol] => H+ [cytosol] + Thymine [periplasm]

283. L-arabinose transport via ABC system (periplasm), EC 3.6.3.17
   L-Arabinose [periplasm] + ATP [cytosol] + H2O [cytosol] => ADP [cytosol] + L-Arabinose [cytosol] + H+ [cytosol] + Phosphate [cytosol]
   Genes: araF [b1901] and araG [b1900] and araH [b4460]

284. L-arabinose transport via proton symport (periplasm)
   L-Arabinose [periplasm] + H+ [periplasm] <=> L-Arabinose [cytosol] + H+ [cytosol]
   Genes: araE [b2841]

285. L-arabinose transport via proton antiport (periplasm)
   L-Arabinose [cytosol] + H+ [periplasm] => L-Arabinose [periplasm] + H+ [cytosol]
   Genes: ydeA [b1528]

286. Lysine/Cadaverine antiporter (periplasm)
   1,5-Diaminopentane [cytosol] + H+ [periplasm] + L-Lysine [periplasm] => 1,5-Diaminopentane [periplasm] + H+ [cytosol] + L-Lysine [cytosol]
   Genes: cadB [b4132]

287. L-lysine transport out via proton antiport (cytoplasm to periplasm)
   H+ [periplasm] + L-Lysine [cytosol] => H+ [cytosol] + L-Lysine [periplasm]
   Genes: argO [b2923]

288. L-lysine transport via ABC system (periplasm), EC 3.6.3.21
   ATP [cytosol] + H2O [cytosol] + L-Lysine [periplasm] => ADP [cytosol] + H+ [cytosol] + L-Lysine [cytosol] + Phosphate [cytosol]
   Genes: argT [b2310] and hisQ [b2308] and hisM [b2307] and hisP [b2306]

289. L-lysine transport in via proton symport (periplasm)
   H+ [periplasm] + L-Lysine [periplasm] => H+ [cytosol] + L-Lysine [cytosol]
   Genes: lysP [b2156]

290. D-carnitine transport via ABC system (periplasm)
   ATP [cytosol] + D-Carnitine [periplasm] + H2O [cytosol] => ADP [cytosol] + D-Carnitine [cytosol] + H+ [cytosol] + Phosphate [cytosol]
   Genes: proW [b2678] and proV [b2677] and proX [b2679]

291. D-carnitine outward transport (H+ antiport)
   D-Carnitine [periplasm] + H+ [periplasm] <=> D-Carnitine [cytosol] + H+ [cytosol]
   Genes: proP [b4111]

292. L-carnitine/D-carnitine antiporter (periplasm)
   D-Carnitine [cytosol] + L-Carnitine [periplasm] => D-Carnitine [periplasm] + L-Carnitine [cytosol]
   Genes: caiT [b0040]

293. L-cysteine export via ABC system (cytoplasm to periplasm), EC 3.6.3.21
   ATP [cytosol] + L-Cysteine [cytosol] + H2O [cytosol] => ADP [cytosol] + L-Cysteine [periplasm] + H+ [cytosol] + Phosphate [cytosol]
   Genes: cydD [b0887] and cydC [b0886]

294. L-cysteine uptake via ABC system (periplasm), EC 3.6.3.21
   ATP [cytosol] + L-Cysteine [periplasm] + H2O [cytosol] => ADP [cytosol] + L-Cysteine [cytosol] + H+ [cytosol] + Phosphate [cytosol]

295. L-cysteine export via facilitated transport
   L-Cysteine [cytosol] => L-Cysteine [periplasm]
   Genes: eamB [b2578] or eamA [b1533]

296. Formate transport via proton symport (uptake only, periplasm)
   Formate [periplasm] + H+ [periplasm] => Formate [cytosol] + H+ [cytosol]
   Genes: focA [b0904] or focB [b2492]

297. Formate transport via diffusion (cytoplasm to periplasm)
   Formate [cytosol] => Formate [periplasm]
   Genes: focB [b2492] or focA [b0904]

298. Glutathione export via ABC system (cytoplasm to periplasm)
   ATP [cytosol] + Reduced glutathione [cytosol] + H2O [cytosol] => ADP [cytosol] + Reduced glutathione [periplasm] + H+ [cytosol] + Phosphate [cytosol]
   Genes: cydC [b0886] and cydD [b0887]

299. Reduced glutathione via ABC system (periplasm)
   ATP [cytosol] + Reduced glutathione [periplasm] + H2O [cytosol] => ADP [cytosol] + Reduced glutathione [cytosol] + H+ [cytosol] + Phosphate [cytosol]
   Genes: gsiC [b0831] and gsiB [b0830] and gsiA [b0829] and gsiD [b0832]

300. Indole transport via proton symport, irreversible (periplasm)
   H+ [cytosol] + Indole [cytosol] => H+ [periplasm] + Indole [periplasm]
   Genes: acrE [b3265] and acrF [b3266]

301. Indole transport via proton symport, reversible (periplasm)
   H+ [periplasm] + Indole [periplasm] <=> H+ [cytosol] + Indole [cytosol]
   Genes: mtr [b3161]

302. Lactose transport via proton aniport (periplasm)
   H+ [periplasm] + Lactose [cytosol] => H+ [cytosol] + Lactose [periplasm]
   Genes: setA [b0070] or ydeA [b1528] or setB [b2170]

303. Lactose transport via proton symport (periplasm)
   H+ [periplasm] + Lactose [periplasm] <=> H+ [cytosol] + Lactose [cytosol]
   Genes: lacY [b0343]

304. Melibiose transport in via symport (periplasm)
   H+ [periplasm] + Melibiose [periplasm] => H+ [cytosol] + Melibiose [cytosol]
   Genes: melB [b4120]

305. Melibiose transport in via antiport (periplasm)
   H+ [periplasm] + Melibiose [cytosol] => H+ [cytosol] + Melibiose [periplasm]
   Genes: ydeA [b1528]

306. Malate transport via proton symport (2 H) (periplasm)
   2 H+ [periplasm] + L-Malate [periplasm] => 2 H+ [cytosol] + L-Malate [cytosol]
   Genes: dctA [b3528]

307. L-malate transport out via proton antiport (periplasm)
   H+ [periplasm] + L-Malate [cytosol] => H+ [cytosol] + L-Malate [periplasm]

308. Malate transport via proton symport (3 H) (periplasm)
   3 H+ [periplasm] + L-Malate [periplasm] => 3 H+ [cytosol] + L-Malate [cytosol]
   Genes: dcuA [b4138] or dcuB [b4123]

309. L-threonine transport via ABC system (periplasm)
   ATP [cytosol] + H2O [cytosol] + L-Threonine [periplasm] => ADP [cytosol] + H+ [cytosol] + Phosphate [cytosol] + L-Threonine [cytosol]
   Genes: livG [b3455] and livJ [b3460] and livM [b3456] and livH [b3457] and livF [b3454]

310. L-threonine efflux transport via proton antiport (periplasm)
   H+ [periplasm] + L-Threonine [cytosol] => H+ [cytosol] + L-Threonine [periplasm]
   Genes: rhtC [b3823] or rhtA [b0813]

311. L-threonine reversible transport via proton symport (periplasm)
   H+ [periplasm] + L-Threonine [periplasm] <=> H+ [cytosol] + L-Threonine [cytosol]
   Genes: tdcC [b3116]

312. L-threonine  via sodium symport (periplasm)
   Sodium [periplasm] + L-Threonine [periplasm] => Sodium [cytosol] + L-Threonine [cytosol]
   Genes: sstT [b3089]